SynGO synapse annotation of Adra1a
Organism: Rattus norvegicus
Type: Gene Ontology causal activity model
Rationale: Application of noradrenaline to cultured hippocampal neurons induces a reduction in the frequency of miniature EPSCs (Fig 4). Application of the selective alpha1-agonist cirazoline also induced a reduction in the mEPSC frequency, but no change in mEPSC amplitude (Fig. 4d, f). These findings indicate that presynaptic G-Protein coupled Alpha1-adrenergic receptors modulate synaptic transmission upon activation.. Experimental description: For the preparation of hippocampal cultures, hippocampi were carefully dissected from E18 rat embryo brains
Gene products: Adra1a

Annotated activities:
1. activity of Adra1a [cell-based assay, patch-clamp recording, pharmacological assay: PMID 12548707]
   part of: presynaptic modulation of chemical synaptic transmission (occurs in glutamatergic synapse (part of hippocampal formation)) [PMID 12548707]